MNXR194983: chalcone synthase

Reaction: 3 malonyl-CoA + 3-Coumaroyl-CoA + 4 CoA = 5,7,3''-Trihydroxyflavanone + 3 CO2
Not balanced or not checked.
Compounds:
- malonyl-CoA (MNXM1106093; chebi:57384), C24H33N7O19P3S, charge -5, SMILES CC(C)(COP(=O)([O-])OP(=O)([O-])OC[C@H]1O[C@@H](N2C=NC3=C2N=CN=C3N)[C@H](O)[C@@H]1OP(=O)([O-])[O-])[C@@H](O)C(=O)NCCC(=O)NCCSC(=O)CC(=O)[O-]
- 3-Coumaroyl-CoA (MNXM166154; sabiorkM:28037)
- CoA (MNXM727276; chebi:57287), C21H32N7O16P3S, charge -4, SMILES CC(C)(COP(=O)([O-])OP(=O)([O-])OC[C@H]1O[C@@H](N2C=NC3=C2N=CN=C3N)[C@H](O)[C@@H]1OP(=O)([O-])[O-])[C@@H](O)C(=O)NCCC(=O)NCCS
- 5,7,3''-Trihydroxyflavanone (MNXM1137327; sabiorkM:31704)
- CO2 (MNXM13; chebi:16526), CO2, charge 0, SMILES O=C=O
EC numbers: 2.3.1.74 (chalcone synthase)

The same reaction in each source database:
- SABIO-RK 15558: 4 Coenzyme A + 3 Malonyl-CoA + 3-Coumaroyl-CoA = 3 CO2 + 5,7,3''-Trihydroxyflavanone
